MNXR184864: dihydrorhizobitoxine desaturase

Reaction: 2 H(+) + 2 Reduced-ferredoxins + O2 + Dihydrorhizobitoxine = 2 Oxidized-ferredoxins + Rhizobitoxine + 2 H2O
Mass and charge balanced.
Compounds:
- H(+) (MNXM1; mnx:PROTON), H, charge 1, SMILES [H+]
- Reduced-ferredoxins (MNXM681091; seedM:cpd28082), Fe2S2*8, charge 5, SMILES [*][*][Fe+2]1([*][*])S[Fe+3]([*][*])([*][*])S1
- O2 (MNXM735438; chebi:15379), O2, charge 0, SMILES O=O
- Dihydrorhizobitoxine (MNXM814698; keggC:C21888), C7H16N2O4, charge 0, SMILES N[C@H](CO)COCC[C@H](N)C(=O)O
- Oxidized-ferredoxins (MNXM588581; seedM:cpd27757), Fe2S2*8, charge 6, SMILES [*][*][Fe+3]1([*][*])S[Fe+3]([*][*])([*][*])S1
- Rhizobitoxine (MNXM814697; keggC:C21887), C7H14N2O4, charge 0, SMILES N[C@H](CO)CO/C=C/[C@H](N)C(=O)O
- H2O (WATER; mnx:WATER), H2O, charge 0, SMILES [H]O[H]
EC numbers: 1.14.19.61 (dihydrorhizobitoxine desaturase)

The same reaction in each source database:
- ModelSEED rxn42918: O2 + 2 H+ + 2 Reduced-ferredoxins + (2S)-2-amino-4-[(2R)-2-amino-3-hydroxypropoxy]butanoate = 2 H2O + 2 Oxidized-ferredoxins + (2S,3E)-2-amino-4-[(2R)-2-amino-3-hydroxypropoxy]but-3-enoate
